Participants:
- D-valine [D-valine zwitterion]: CHEBI:74338; formula C5H11NO2, charge 0; SMILES CC(C)[C@@H]([NH3+])C(=O)[O-]
- O2 [dioxygen]: CHEBI:15379; formula O2, charge 0; SMILES O=O
- H2O [water]: CHEBI:15377; formula H2O, charge 0; SMILES O
- 3-methyl-2-oxobutanoate: CHEBI:11851; formula C5H7O3, charge -1; SMILES CC(C)C(=O)C(=O)[O-]
- H2O2 [hydrogen peroxide]: CHEBI:16240; formula H2O2, charge 0; SMILES OO
- NH4(+) [ammonium]: CHEBI:28938; formula H4N, charge 1; SMILES [NH4+]
Reaction SMILES (left to right): CC(C)[C@@H]([NH3+])C(=O)[O-].O=O.[H]O[H]>>CC(C)C(=O)C(=O)[O-].[H]OO[H].[H][N+]([H])([H])[H]
Status: approved, chemically balanced.

Enzymes curated in Swiss-Prot (17 proteins, 17 organisms):
- Cryptococcus deuterogattii (strain R265) (Cryptococcus gattii VGII (strain R265)): DAO2, D-amino-acid oxidase 2 (A0A095C6S0; physiological direction left-to-right; experimental; PMID:26132227)
- Dictyostelium discoideum (Social amoeba): ddo-1, D-amino-acid oxidase (Q556W1; physiological direction left-to-right; experimental; PMID:29740415)
- Dugesia ryukyuensis (Freshwater planarian flatworm): daao, D-amino acid oxidase (T2HG31; physiological direction left-to-right; experimental; PMID:24434168)
- Glutamicibacter protophormiae (Brevibacterium protophormiae): dao, D-amino-acid oxidase (Q7X2D3; physiological direction left-to-right; experimental; PMID:36889103)
- Homo sapiens (Human): DAO, D-amino-acid oxidase (P14920; physiological direction left-to-right; experimental; PMID:20567862)
- Mus musculus (Mouse): Dao, D-amino-acid oxidase (P18894; physiological direction left-to-right; experimental; PMID:20567862)
- Rasamsonia emersonii (Thermophilic fungus) (Talaromyces emersonii): DAO1, D-amino-acid oxidase (A0A499UB99; physiological direction left-to-right; experimental; PMID:31420577)
- Rhodotorula toruloides (Yeast) (Rhodosporidium toruloides): DAO1, D-amino-acid oxidase (P80324; physiological direction left-to-right; experimental; PMID:26132227, PMID:8100225)
- Rubrobacter xylanophilus (strain DSM 9941 / JCM 11954 / NBRC 16129 / PRD-1): dao, D-amino-acid oxidase (Q1AYM8; physiological direction left-to-right; experimental; PMID:25217016)
- Sus scrofa (Pig): DAO, D-amino-acid oxidase (P00371; physiological direction left-to-right; experimental; PMID:16751595, PMID:28592826)
- Trigonopsis variabilis (Yeast): DAO1, D-amino-acid oxidase (Q99042; physiological direction left-to-right; experimental; PMID:8100225)
- Cavia porcellus (Guinea pig): DAO, D-amino-acid oxidase (Q9Z1M5; physiological direction left-to-right; by similarity)
- Cricetulus griseus (Chinese hamster) (Cricetulus barabensis griseus): DAO, D-amino-acid oxidase (Q9Z302; physiological direction left-to-right; by similarity)
- Macaca fascicularis (Crab-eating macaque) (Cynomolgus monkey): DAO, D-amino-acid oxidase (A2V9Y8; physiological direction left-to-right; by similarity)
- Oryctolagus cuniculus (Rabbit): DAO, D-amino-acid oxidase (P22942; physiological direction left-to-right; by similarity)
- Rattus norvegicus (Rat): Dao, D-amino-acid oxidase (O35078; physiological direction left-to-right; by similarity)
- Streptomyces coelicolor (strain ATCC BAA-471 / A3(2) / M145): dao, D-amino-acid oxidase (Q9X7P6; physiological direction left-to-right; curator inference)

Literature: PMID:31420577, PMID:16751595

These participants make up RHEA:78203: D-valine + O2 + H2O = 3-methyl-2-oxobutanoate + H2O2 + NH4(+)
Gene Ontology function: GO:0003884 D-amino-acid oxidase activity
Specific form of: a D-alpha-amino acid + O2 + H2O = a 2-oxocarboxylate + H2O2 + NH4(+) (RHEA:21816)
